Caption: A) Activation (green arrow) of LET-60-mediated signalling in the vulva by the LIN-3 (EGF), LET-23 (RTK), LET-60 (RAS), LIN-45 (RAF), and MPK-1 (MAPK) signalling cascade. Negative feedback loop is produced by chromatin regulators and the sumoylation pathway to attenuate LET-60-mediated signalling (in red). B) Diagram depicting the RNAi screening approach in a SUMO-balanced background using the MVP (multiple ventral protrusions) phenotype as readout for hyperactivation of the LET-60 signalling pathway during vulval development. The green pharynx indicates GFP balanced animals lacking one copy of smo-1, the non-green animals are smo-1 lf /smo-1 lf homozygotes. The percentage indicates the approximate ratio of adult animals for each genotype observed. smo-1 lf /smo-1 lf are 100% sterile presenting a protruding vulva (PVL) and about 10% of these Pvl animals will display the multivulvae (MUV) phenotype. This was taken into account during the screen (see Materials and Methods).
Paper: An RNAi-Based Dimorphic Genetic Screen Identified the Double Bromodomain Protein BET-1 as a Sumo-Dependent Attenuator of RAS-Mediated Signalling. Fiona Gee, et al. PLoS One. 2013;8(12):e83659. PMC3862036, F1
Pathway figure: An RNAi-Based Dimorphic Genetic Screen Identified the Double Bromodomain Protein BET-1 as a Sumo-Dependent Attenuator of RAS-Mediated Signalling
